Caption: A working model how SS-31 plays a protective role in podocyte by ameliorating podocyte apoptosis through a HOCl-alb-enhanced and mitochondria-dependent signalling pathway.
Paper: A mitochondrial-targeted peptide ameliorated podocyte apoptosis through a HOCl-alb-enhanced and mitochondria-dependent signalling pathway in diabetic rats and in vitro . Xiaoqiao Wang, et al. J Enzyme Inhib Med Chem. 2019;34(1):394-404. PMC6327984, F8
Pathway figure: A working model how SS-31 plays a protective role in podocyte by ameliorating podocyte apoptosis through a HOCl-alb-enhanced and mitochondria-dependent signalling pathway
